Possible Homo sapiens genes, matched automatically to the figure's text: GATA3, PCYT2, CD5L, ACLY, FASN, FOXP3, EOMES, GZMB

Caption: Immunoregulation of CD4+ and CD8+ T cells by fatty acids. Dietary supplementation with ω-3 PUFAs decreases the frequency of TH1 cells and their effector cytokines in type 1 diabetes, and the serum lipid profiles are altered in SLE and RA patients. SCFA supplementation alleviates vancomycin-induced allergic asthma by downregulating TH2 immune responses, yet fatty acid immunometabolism remains largely unexplored in TH1 and TH2 cells. In TH17 cells, genes related to fatty acid metabolism (e.g., ACC1, ACLY, FASN), intracellular proteins (e.g., FABP, CD5L), and intracellular fatty acid composition critically regulate differentiation and effector functions. Treg-cell function is well-documented to be promoted by SCFAs and these cells actively utilize FAO for their energy needs. In TFH cells, CXCR5 expression is uniquely controlled by phosphatidylethanolamine (PE) and its de novo synthesis pathway, governed by the gene Pyct2. LCFA accumulation in the tumor microenvironment drives CD8+ T-cell dysfunction, but individual fatty acids or lipid subtypes that can potentiate CD8+ T cells are currently being researched. DHA, docosahexaenoic acid; EPA, eicosapentaenoic acid; PUFA, poly-unsaturated fatty acid; SLE, systemic lupus erythematosus; RA, rheumatoid arthritis; IFN-γ, interferon-gamma; TNF-α, tumor necrosis factor-alpha; IL, interleukin; PCYT2, ethanolaminephosphate cytidylyltransferase; LCFA, long-chain fatty acid; ACC1, acetyl-CoA carboxylase 1; ACLY, adenosine triphosphatecitrate lyase; FASN, fatty acid synthase; FABP, fatty acid-binding protein; SFA, saturated fatty acid; RORγt, retinoic acid-related orphan receptor gamma t; SCD1, stearoyl-CoA desaturase 1; TGF-β, transforming growth factor-beta; PI, phosphatidylinositol; Acetyl-CoA, acetyl coenzyme A
Paper: Control of T-cell immunity by fatty acid metabolism. Jaemin Kim, et al. Ann Pediatr Endocrinol Metab. 2024 Dec;29(6). PMC11725633, F2
Pathway figure: Immunoregulation of CD4+ and CD8+ T cells by fatty acids
